KCNMB3 (Homo sapiens): relations recorded in HumanCyc
Pathway Commons derived these pairs by rule from the database's reactions. Any PMIDs belong to those reactions, and may not test the pair.

KCNMB3 catalyses a step that follows the step catalysed by SLC24A1.
KCNMB3 catalyses a step that precedes the step catalysed by SLC24A1.
KCNMB3 controls transport of the chemical potassium(1+) [PMID 9023774, 9230439, 9452476, 9831708, 10025409, 10219239 and 51 more].